# Bifunctional purine biosynthetic protein ADE5,7 (ADE5, YGL234W, UniProt P07244); also called Phosphoribosylamine--glycine ligase, Glycinamide ribonucleotide synthetase, GARS, Phosphoribosylglycinamide synthetase, Phosphoribosylformylglycinamidine cyclo-ligase, AIR synthase, AIRS, Phosphoribosyl-aminoimidazole synthetase

Organism: Saccharomyces cerevisiae S288C
EC: 6.3.4.13, 6.3.3.1
General function: Involved in catalytic activity
Specific function: ATP + 5-phospho-D-ribosylamine + glycine = ADP + phosphate + N(1)-(5-phospho-D-ribosyl)glycinamide

## Reactions
Adenosine triphosphate + 2-(Formamido)-N1-(5-phospho-D-ribosyl)acetamidine => 5-Aminoimidazole ribonucleotide + phosphate + hydron + ADP
Adenosine triphosphate + Glycine + 5-Phosphoribosylamine <=> phosphate + hydron + ADP + Glycineamideribotide

## Pathways
Purine metabolism (ec00230)

## Metabolites
Glycine; 5-Aminoimidazole ribonucleotide; 5-Phosphoribosylamine; Adenosine triphosphate; Glycineamideribotide; 2-(Formamido)-N1-(5-phospho-D-ribosyl)acetamidine; 5-Amino-1-(5-phospho-D-ribosyl)imidazole; 2-formamido-N(1)-(5-phospho-D-ribosyl)acetamidine; N(1)-(5-phospho-D-ribosyl)glycinamide; hydron; phosphate; ADP

## Gene Ontology
Component: cell part; intracellular part; cytoplasm
Function: cyclo-ligase activity; phosphoribosylformylglycinamidine cyclo-ligase activity; phosphoribosylamine-glycine ligase activity; catalytic activity; binding; ligase activity; ligase activity, forming carbon-nitrogen bonds; nucleoside binding; purine nucleoside binding; adenyl nucleotide binding; adenyl ribonucleotide binding; ATP binding
Process: purine ribonucleoside monophosphate biosynthetic process; IMP biosynthetic process; 'de novo' IMP biosynthetic process; metabolic process; cellular metabolic process; nitrogen compound metabolic process; cellular nitrogen compound metabolic process; nucleobase, nucleoside, nucleotide and nucleic acid metabolic process; nucleobase, nucleoside and nucleotide metabolic process; nucleoside phosphate metabolic process; cellular aromatic compound metabolic process; nucleotide metabolic process; nucleobase metabolic process; purine nucleotide metabolic process; purine base metabolic process; purine nucleotide biosynthetic process; purine base biosynthetic process; purine nucleoside monophosphate biosynthetic process

## References
PMID 3097325, PMID 9169869, PMID 7483834, PMID 14562106, PMID 18407956